Curated chemical-gene interactions, Comparative Toxicogenomics Database
Organism: organism not stated

The compound results in decreased activity of protein:
- FGFR1, FGFR2, FGFR3, FGFR4 (PMID 22238366)
- ABL1 (PMID 21482694)
- FLT3 (PMID 25053825)

The compound affects the activity of protein mutant form:
- FGFR1, KIT, PDGFRA (PMID 22301675)

Interactions in context:
- the compound binds to and results in decreased activity of ABL1 protein mutant form (PMID 21118377)
- the compound inhibits the reaction [FGFR1 protein mutant form results in increased phosphorylation of SRC protein] (PMID 22781593)
- the compound results in decreased phosphorylation of and results in decreased activity of FGFR1 protein mutant form (PMID 22781593)

Compound: ponatinib (MeSH C545373)
